MNXR171980: reaction in the MetaNetX namespace

Reaction: 1,2,3-tri-(5Z,8Z,11Z,14Z-eicosatetraenoyl)-glycerol (MNXM1094918) + H2O (WATER) = (5Z,8Z,11Z,14Z)-eicosatetraenoate (MNXM1107770) + 1,2-di-(5Z,8Z,11Z,14Z-eicosatetraenoyl)-glycerol (MNXM1409477) + H(+) (MNXM1)
Mass and charge balanced.
Compounds:
- 1,2,3-tri-(5Z,8Z,11Z,14Z-eicosatetraenoyl)-glycerol (MNXM1094918; chebi:147308), C63H98O6, charge 0, SMILES CCCCC/C=C\C/C=C\C/C=C\C/C=C\CCCC(=O)OCC(COC(=O)CCC/C=C\C/C=C\C/C=C\C/C=C\CCCCC)OC(=O)CCC/C=C\C/C=C\C/C=C\C/C=C\CCCCC
- H2O (WATER; mnx:WATER), H2O, charge 0, SMILES [H]O[H]
- (5Z,8Z,11Z,14Z)-eicosatetraenoate (MNXM1107770; chebi:32395), C20H31O2, charge -1, SMILES CCCCC/C=C\C/C=C\C/C=C\C/C=C\CCCC(=O)[O-]
- 1,2-di-(5Z,8Z,11Z,14Z-eicosatetraenoyl)-glycerol (MNXM1409477; chebi:228166), C43H68O5, charge 0, SMILES CCCCC/C=C\C/C=C\C/C=C\C/C=C\CCCC(=O)OCC(CO)OC(=O)CCC/C=C\C/C=C\C/C=C\C/C=C\CCCCC
- H(+) (MNXM1; mnx:PROTON), H, charge 1, SMILES [H+]

The same reaction in each source database:
- Rhea 63432: 1,2,3-tri-(5Z,8Z,11Z,14Z-eicosatetraenoyl)-glycerol + H2O = 1,2-di-(5Z,8Z,11Z,14Z-eicosatetraenoyl)-glycerol + (5Z,8Z,11Z,14Z)-eicosatetraenoate + H(+)
